Curated chemical-gene interactions, Comparative Toxicogenomics Database
Organism: Mus musculus

Interactions in context:
- NAT2 protein results in increased metabolism of the compound (PMID 16857729)

Compound: N-hydroxy-4-aminobiphenyl (MeSH C014593)
